Drug: Sodium thiosulfate (USP)
KEGG drug D01091
Also called: Sodium thiosulfate hydrate (JP19); Detoxol (TN); Pedmark (TN); Sulfactol (TN); Pedmarqsi (TN)

## Properties
  Formula: S2O3. 5H2O. 2Na
  Exact mass: 247.9612
  Mol weight: 248.19

## Efficacy
  Antidote (cyanide), Antidote (cisplatin)

## Classification
  Anatomical Therapeutic Chemical (ATC) classification > V VARIOUS > V03 ALL OTHER THERAPEUTIC PRODUCTS > V03A ALL OTHER THERAPEUTIC PRODUCTS > V03AB Antidotes > V03AB06 Thiosulfate
  Therapeutic category of drugs in Japan > 3  Agents affecting metabolism > 39  Other agents affecting metabolism > 392  Antidotes > 3925  Sodium thiosulfates
  Drugs listed in the Japanese Pharmacopoeia > Chemicals
  New drug approvals in Europe [br08329.html] > European public assessment reports (EPAR) authorised medicine

## Comment
  Treatment of acute cyanide poisoning
  Therapeutic category: 3925
  ATC code: V03AB06
  Product: D01091<JP/US>
  Product (mixture): D04744<JP>

## Cross-references
  CAS: 10102-17-7
  PubChem: 7848154
  ChEBI: 32150
  LigandBox: D01091
  J-GLOBAL: J138.801K
